# PITPNC1, phosphatidylinositol transfer protein, cytoplasmic 1 (Macaca mulatta)

Lipid-related gene in the LIPID MAPS Proteome Database (LMP014581). Gene ID 718773. UniProt H9FST3, H9FST2.

Alternate names: phosphatidylinositol transfer protein, cytoplasmic 1; cytoplasmic phosphatidylinositol transfer protein 1;
Map Location: chromosome:16
GO process: transport (IEA)
GO component: intracellular (IEA)
Domains: Phosphatidylinositol transfer protein; START-like domain